EC 3.4.17.22: metallocarboxypeptidase D (BRENDA) (part 2 of 2)
Reaction: releases C-terminal Arg and Lys from polypeptides

Subunits:
- hydrophobic regions at N-terminus and C- terminus, the latter being the transmembrane anchor; Homo sapiens [Tan 1997]
- x * 175000, SDS-PAGE; Homo sapiens [McGwire 1997]
- x * 180000, SDS-PAGE; Bos taurus [Song 1995]

Molecular weight:
- 120000 Da; Anas platyrhynchos [Glebe 2007]
- 135000 Da (deglycosaylated enzyme); Bos taurus [Song 1996]
- 150000 Da (antisera raised against the N-terminal region of the 1A form and the C-terminal region of the tail-2 form of CPD); Drosophila melanogaster [Sidyelyeva 2006]
- 153500 Da (calculation from sequence of cDNA); Anas platyrhynchos [Kuroki 1995]
- 160000 Da (SDS-PAGE); Rattus norvegicus [O'Malley 2005]
- 170000 Da; Homo sapiens [Garcia-Pardo 2017]
- 170000 Da (SDS-PAGE); Anas platyrhynchos [Tong 2010]
- 170000 Da (glycosylated enzyme); Bos taurus [Song 1996]
- 175000 Da (x * 175000, SDS-PAGE); Homo sapiens [McGwire 1997]
- 180000 Da; Homo sapiens [Hoff 2007]
- 180000 Da (SDS-PAGE); Rattus norvegicus [O'Malley 2005]
- 180000 Da (determined by SDS-PAGE and Western Blot analysis); Homo sapiens [Abdelmagid 2008]
- 180000 Da (x * 180000, SDS-PAGE); Bos taurus [Song 1995]

pH optimum:
- 5.5-6; Bos taurus [Song 1995]
- 5.5-6.5; Anas platyrhynchos [Eng 1998]
- 5.5-6.5 (soluble enzyme); Bos taurus [Song 1996]
- 5.6; Rattus norvegicus [O'Malley 2005]
- 6.4 (placenta); Homo sapiens [McGwire 1997]
- 6.5; Homo sapiens [Garcia-Pardo 2017]
- 6.5 (enzyme with all three domains intact and mutant enzyme E350Q); Homo sapiens [Garcia-Pardo 2017]
- 7 (domain I is most active at pH 7 whereas domain II is most active at pH 5.6); Rattus norvegicus [O'Malley 2005]
- 7 (mutant enzyme E762Q); Homo sapiens [Garcia-Pardo 2017]

pH range:
- 5-7; Rattus norvegicus [O'Malley 2005]
- 5-7 (enzyme with all three domains intact and enzyme with mutation of domain I display more than 50% activity from pH 5.0 to 7.5); Homo sapiens [Garcia-Pardo 2017]
- 5-7.5 (mutant enzyme E350Q displays more than 50% activity from pH 5.0 to 7.5); Homo sapiens [Garcia-Pardo 2017]
- 5-7.5 (wild-type, more than 50% of maximum activity within); Homo sapiens [Garcia-Pardo 2017]
- 5.3-7.5 (pH 5.3: about 45% of maximal activity, pH 7.5: about 35% of maximal activity); Bos taurus [Song 1995]
- 6.5-7.5 (mutant enzyme E762Q displays more than 50% activity from pH 6.5 to 7.5); Homo sapiens [Garcia-Pardo 2017]

Crystal structure:
- comparative modeling of the active sites of CPD domains I, II and III and molecular docking of peptide substrates; Homo sapiens [Garcia-Pardo 2017]
- crystal structure of carboxypeptidase D domain II, sitting drop vapour diffusion method; Anas sp. [Gomis-Rόth 1999]
- crystal structure of duck carboxypeptidase D domain II in a complex with the peptidomimetic inhibitor guanidinoethylmercaptosuccinic acid, occupying the specificity pocket; Anas sp. [Aloy 2001]
- three-dimensional-structure of carboxypeptidase D domain II in a complex with the peptidomimetic inhibitor, guanidinoethylmercaptosuccinic acid,occupying the specificity pocket; Anas sp. [Aloy 2001]

Cloning:
- baculovirus expression of constructs containing either the 1A or the 1B form and one of three different sequences of domain 2 of CPD (wild type, mutants svr1, or svrpoi) in Sf9 cells; Drosophila melanogaster [Sidyelyeva 2006]
- expressed by transient expression in a human kidney cell line and primary duck hepatocytes; Anas platyrhynchos [Tong 2010]
- expression in Sf9 cells, using a baculovirus expression system; Anas platyrhynchos [Eng 1998]
- human carboxypeptidase D (residues 32-1298) is cloned into the pTriExTM-7 expression vector that encodes an IgM secretion signal sequence and an N-terminal Strep-Tag II fusion protein. The CPD-pTrieX-7 construct ias transfected into mammalian HEK293F cells for transient expression, using polyethylenimine as transfection reagent; Homo sapiens [Garcia-Pardo 2017]
- transfection of HEK-293F cell; Homo sapiens [Garcia-Pardo 2017]
- wild-type enzyme and point mutants are expressed at high levels in Sf9 cells using the baculovirus expression system; Anas sp. [Novikova 1999]

Purification:
- enzyme expressed in a Pichia pastoris system; Anas sp. [Gomis-Rόth 1999]
- enzyme form gp170, lacking the C-terminal transmembrane domain; Anas platyrhynchos [Eng 1998]
- large scale; Bos taurus [Song 1995]
- on affinity resin; Drosophila melanogaster [Sidyelyeva 2006]
- recombinant protein; Homo sapiens [Garcia-Pardo 2017]
- wild-type enzyme and various point mutants expressed in a baculovirus expression system; Anas sp. [Novikova 1999]

Application:
- Drosophila CPD is encoded by the silver gene svr, which is differentially spliced to produce long transmembrane protein forms with three metallocarboxypeptidase-like domains and short soluble forms with a single metallocarboxypeptidase domain. Flies that retain the short form are viable, whereas flies that are missing all forms of CPD do not survive past the early larval stages; Drosophila melanogaster [Sidyelyeva 2006]
- medicine (CPD, nitrotyrosine, and proliferation marker Ki67 levels are higher in prostate cancer than in benign tissue and tend to colocalize, along with phospho-Stat5. The CPD-Arg-NO pathway may be involved in the regulation of prostate cancer cell proliferation); Homo sapiens [Thomas 2015]
- medicine (CPE, probably in combination with CPD, has a functional role in normal placental development, specifically in control of giant cell and glycogen cell growth. In addition, Cpe together with Cpd is an upstream determinant of interspecies hybrid placental dysplasia, whose lack produces placental phenotypes reminiscent of interspecies hybrid placental dysplasia. Pathways regulated by these enzymes are not only important in placentation, but potentially also for speciation in the genus Mus); Mus musculus [Singh 2006]
- medicine (CpD is part of an autoregulatory feedback loop in which it is both upstream and downstream of transforming growth factor-beta signaling); Mus musculus [Hoff 2007]
- medicine (CpD is part of the transforming growth factor-beta pathway and is dysregulated in patients with Lupus erythematosus and other autoimmune diseases); Homo sapiens [Hoff 2007]
- medicine (CpD is significantly downregulated in CD14 positive cells isolated from patients with lupus erythematosus. Moreover, it is shown that downregulation of CpD leads to downmodulation of TGF-beta itself, suggesting a role for CpD in a positive feedback loop, providing further evidence for a role of this enzyme in lupus erythematosus); Homo sapiens [Hoff 2007]
- medicine (The CPD-Arg-nitric oxide pathway contributes to breast cancer progression in vitro and in vivo. There are progressive increases in CPD, nitrotyrosine, Ki67, and Cullin-3 from low levels in benign tissues to high levels in ductal carcinoma in situ, low-grade, high-grade, and triple-negative breast cancer. CPD and nitrotyrosine staining are closely associated, implicating CPD in nitric oxide production); Homo sapiens [Thomas 2017]
- medicine (essential for duck hepatitis B virus infection. PreS-induced CPD conformational changes may play an important role in the fusion of the viral and cellular membrane); Anas platyrhynchos [Glebe 2007]
- medicine (for duck hepatitis B virus and probably all other avian hepadnaviruses, carboxypeptidase D (CPD) is shown to be indispensable for infection. The striking correlation of the infection competition activity of duck hepatitis B virus-preS polypeptides with their ability to bind duck carboxypeptidase D suggests that it is this molecule which is addressed and inactivated at the surface of hepatocytes); Anas platyrhynchos [Glebe 2007]
- medicine (for infection of primary duck hepatocytes with duck hepatitis B virus, binding of the pre-S domain of the large surface protein to the cellular glycoprotein gp180 as a ubiquitous carboxypeptidase is required); Anas platyrhynchos [Maenz 2007]
- medicine (is not involved in hepatitis B virus infection); Homo sapiens [Glebe 2007]
- medicine (knocking out CpD gene expression provides one solution to eliminating C-terminal lysine heterogeneity for therapeutic antibody production); Cricetulus griseus [Hu 2016]

Names used:
- Silver encodes the homolog of human carboxypeptidase D; Drosophila sp. (in: flies) [Lu 2016]
- Carboxypeptidase D; Drosophila melanogaster, Mus musculus, Homo sapiens, Gallus gallus, Anas platyrhynchos [Sidyelyeva 2006, Kalinina 2006, Singh 2006, Yamashita 2006, Hoff 2007, Glebe 2007, Maenz 2007, Jin 2013]
- carboxypeptidase-D; Rattus norvegicus, Homo sapiens [O'Malley 2005, Abdelmagid 2008]
- CPD; Rattus norvegicus, Drosophila melanogaster, Mus musculus, Homo sapiens, Gallus gallus, Anas platyrhynchos [O'Malley 2005, Sidyelyeva 2006, Kalinina 2006, Singh 2006, Hoff 2007, Glebe 2007, Abdelmagid 2008, Sidyelyeva 2010, Jin 2013, Garcia-Pardo 2017]
- CPD-N; Rattus norvegicus [O'Malley 2005]
- DCPD; Anas platyrhynchos [Tong 2010]
- duck carboxypeptidase D; Anas platyrhynchos [Tong 2010]
- gp180; Anas platyrhynchos [Glebe 2007, Maenz 2007]
- metallocarboxypeptidase-D; Homo sapiens [Abdelmagid 2008]
- p170; Anas platyrhynchos [Glebe 2007]
- silver; Drosophila melanogaster [Lu 2016]
- svr; Drosophila melanogaster [Sidyelyeva 2010, Lu 2016]

References:
[Song 1996] Song, L.; Fricker, L.D. Tissue distribution and characterization of soluble and membrane-bound forms of metallocarboxypeptidase D (1996), J. Biol. Chem., 271, 28884-28889.
[Kuroki 1995] Kuroki, K.; Eng, F.; Ishikawa, T.; Turck, C.; Harada, F.; Ganem, D. Gp180, a host cell glycoprotein that binds duck hepatitis B virus particles, is encoded by a member of the carboxypeptidase gene family (1995), J. Biol. Chem., 270, 15022-15028.
[Song 1995] Song, L.; Fricker, L.D. Purification and characterization of carboxypeptidase D, a novel carboxypeptidase E-like enzyme from bovine pituitary (1995), J. Biol. Chem., 270, 25007-25013.
[Eng 1998] Eng, F.J.; Novikova, E.G.; Kuroki, K.; Ganem, D.; Fricker, L.D. gp180, A protein that binds duck hepatitis B virus particles, has metallocarboxypeptidase D-like enzymatic activities (1998), J. Biol. Chem., 273, 8382-8388.
[Tan 1997] Tan, F.; Rehli, M.; Krause, S.W.; Skidgel, R.A. Sequence of human carboxypeptidase D reveals it to be a member of the regulatory carboxypeptidase family with three tandem active site domains (1997), Biochem. J., 327, 81-87.
[McGwire 1997] McGwire, G.B.; Tan, F.; Michael, B.; Rehli, M.; Skidgel, R.A. Identification of a membrane-bound carboxypeptidase as the mammalian homolog of duck gp180, a hepatitis B virus-binding protein (1997), Life Sci., 60, 715-724.
[Gomis-Rόth 1999] Gomis-Rόth, F.X.; Companys, V.; Qian, Y.; Fricker, L.D.; Vendrell, J.; Aviles, F.X.; Coll, M. Crystal structure of avian carboxypeptidase D domain II: a prototype for the regulatory metallocarboxypeptidase subfamily (1999), EMBO J., 18, 5817-5826.
[Aloy 2001] Aloy, P.; Companys, V.; Vendrell, J.; Aviles, F.X.; Fricker, L.D.; Coll, M.; Gomis-Ruth, F.X. The crystal structure of the inhibitor-complexed carboxypeptidase D domain II and the modeling of regulatory carboxypeptidases (2001), J. Biol. Chem., 276, 16177-16184.
[Novikova 1999] Novikova, E.G.; Eng, F.J.; Yan, L.; Qian, Y.; Fricker, L.D. Characterization of the enzymatic properties of the first and second domains of metallocarboxypeptidase D (1999), J. Biol. Chem., 274, 28887-28892.
[O'Malley 2005] O'Malley, P.G.; Sangster, S.M.; Abdelmagid, S.A.; Bearne, S.L.; Too, C.K. Characterization of a novel, cytokine-inducible carboxypeptidase D isoform in haematopoietic tumour cells (2005), Biochem. J., 390, 665-673.
[Sidyelyeva 2006] Sidyelyeva, G.; Baker, N.E.; Fricker, L.D. Characterization of the molecular basis of the Drosophila mutations in carboxypeptidase D. Effect on enzyme activity and expression (2006), J. Biol. Chem., 281, 13844-13852.
[Kalinina 2006] Kalinina, E.; Fontenele-Neto, J.D.; Fricker, L.D. Drosophila S2 cells produce multiple forms of carboxypeptidase D with different intracellular distributions (2006), J. Cell. Biochem., 3, 770-783.
[Singh 2006] Singh, U.; Yu, Y.; Kalinina, E.; Konno, T.; Sun, T.; Ohta, H.; Wakayama, T.; Soares, M.J.; Hemberger, M.; Fundele, R.H. Carboxypeptidase E in the mouse placenta (2006), Differentiation, 74, 648-660.
[Yamashita 2006] Yamashita, M.; Sano, T.; Qian, Z.R.; Kovacs, K.; Horvath, E. Diversity of ACTH- immunoreactive cells in the human adenohypophysis: an immunohistochemical study with special reference to cluster formation and follicular cell association (2006), Endocr. Pathol., 17, 155-164.
[Hoff 2007] Hoff, N.P.; Degrandi, D.; Hengge, U.; Pfeffer, K.; Wurthner, J.U. Carboxypeptidase D: a novel TGF-beta target gene dysregulated in patients with lupus erythematosus (2007), J. Clin. Immunol., 27, 568-579.
[Glebe 2007] Glebe, D.; Urban, S. Viral and cellular determinants involved in hepadnaviral entry (2007), World J. Gastroenterol., 13, 22-38.
[Maenz 2007] Maenz, C.; Chang, S.F.; Iwanski, A.; Bruns, M. Entry of duck hepatitis B virus into primary duck liver and kidney cells after discovery of a fusogenic region within the large surface protein (2007), J. Virol., 81, 5014-5023.
[Abdelmagid 2008] Abdelmagid, S.A.; Too, C.K. Prolactin and estrogen up-regulate carboxypeptidase-D to promote nitric oxide production and survival of MCF-7 breast cancer cells (2008), Endocrinology, 149, 4821-4828.
[Sidyelyeva 2010] Sidyelyeva, G.; Wegener, C.; Schoenfeld, B.P.; Bell, A.J.; Baker, N.E.; McBride, S.M.; Fricker, L.D. Individual carboxypeptidase D domains have both redundant and unique functions in Drosophila development and behavior (2010), Cell. Mol. Life Sci., 67, 2991-3004.
[Tong 2010] Tong, Y.; Tong, S.; Zhao, X.; Wang, J.; Jun, J.; Park, J.; Wands, J.; Li, J. Initiation of duck hepatitis B virus infection requires cleavage by a furin-like protease (2010), J. Virol., 84, 4569-4578.
[Jin 2013] Jin, T.; Fu, J.; Feng, X.J.; Wang, S.M.; Huang, X.; Zhu, M.H.; Zhang, S.H. SiRNA-targeted carboxypeptidase D inhibits hepatocellular carcinoma growth (2013), Cell Biol. Int., 37, 929-939.
[Hu 2016] Hu, Z.; Zhang, H.; Haley, B.; Macchi, F.; Yang, F.; Misaghi, S.; Elich, J.; Yang, R.; Tang, Y.; Joly, J.C.; Snedecor, B.R.; Shen, A. Carboxypeptidase D is the only enzyme responsible for antibody C-terminal lysine cleavage in Chinese hamster ovary (CHO) cells (2016), Biotechnol. Bioeng., 113, 2100-2106 .
[Thomas 2017] Thomas, L.N.; Chedrawe, E.R.; Barnes, P.J.; Too, C.K.L. Prolactin/androgen-inducible carboxypeptidase-D increases with nitrotyrosine and Ki67 for breast cancer progression in vivo, and upregulates progression markers VEGF-C and Runx2 in vitro (2017), Breast Cancer Res. Treat., 164, 27-40 .
[Garcia-Pardo 2017] Garcia-Pardo, J.; Tanco, S.; Diaz, L.; Dasgupta, S.; Fernandez-Recio, J.; Lorenzo, J.; Aviles, F.X.; Fricker, L.D. Substrate specificity of human metallocarboxypeptidase D Comparison of the two active carboxypeptidase domains (2017), PLoS ONE, 12, e0187778 .
[Thomas 2015] Thomas, L.N.; Merrimen, J.; Bell, D.G.; Rendon, R.; Too, C.K. Prolactin- and testosterone-induced carboxypeptidase-D correlates with increased nitrotyrosines and Ki67 in prostate cancer (2015), Prostate, 75, 1726-1736 .
[Lu 2016] Lu, B.; Zhao, Y.; Zhao, J.; Yao, X.; Shuai, Y.; Ma, W.; Zhong, Y. The carboxypeptidase D homolog silver regulates memory formation via insulin pathway in Drosophila (2016), Protein Cell, 7, 606-610 .